MNXR110842: 2'-deoxymugineic acid:NADP+ 3''-oxidoreductase

Reaction: 3''-deamino-3''-oxonicotianamine + H(+) + NADPH = NADP(+) + 2'-deoxymugineate
Mass and charge balanced.
Compounds:
- 3''-deamino-3''-oxonicotianamine (MNXM1631; chebi:58685), C12H17N2O7, charge -1, SMILES O=C([O-])C(=O)CC[NH2+][C@@H](CC[NH+]1CC[C@H]1C(=O)[O-])C(=O)[O-]
- H(+) (MNXM1; mnx:PROTON), H, charge 1, SMILES [H+]
- NADPH (MNXM738702; chebi:57783), C21H26N7O17P3, charge -4, SMILES NC(=O)C1=CN([C@@H]2O[C@H](COP(=O)([O-])OP(=O)([O-])OC[C@H]3O[C@@H](N4C=NC5=C4N=CN=C5N)[C@H](OP(=O)([O-])[O-])[C@@H]3O)[C@@H](O)[C@H]2O)C=CC1
- NADP(+) (MNXM5; chebi:58349), C21H25N7O17P3, charge -3, SMILES NC(=O)C1=CC=C[N+]([C@@H]2O[C@H](COP(=O)([O-])OP(=O)([O-])OC[C@H]3O[C@@H](N4C=NC5=C4N=CN=C5N)[C@H](OP(=O)([O-])[O-])[C@@H]3O)[C@@H](O)[C@H]2O)=C1
- 2'-deoxymugineate (MNXM727132; chebi:58487), C12H19N2O7, charge -1, SMILES O=C([O-])[C@H](CC[NH+]1CC[C@H]1C(=O)[O-])[NH2+]CC[C@H](O)C(=O)[O-]
EC numbers: 1.1.1.285 (3''-deamino-3''-oxonicotianamine reductase)

The same reaction in each source database:
- KEGG R07142 (2'-deoxymugineic acid:NADP+ 3''-oxidoreductase): 2'-Deoxymugineic acid + NADP+ <=> 3''-Deamino-3''-oxonicotianamine + NADPH + H+
- Rhea 16137: 2'-deoxymugineate + NADP(+) = 3''-deamino-3''-oxonicotianamine + NADPH + H(+)
- ModelSEED rxn04940 (2'-deoxymugineic acid:NADP+ 3''-oxidoreductase; 2'-deoxymugineic acid:NAD(P)+ 3''-oxidoreductase; 3''-deamino-3''-oxonicotianamine reductase; R07142): NADP + 2'-Deoxymugineic acid = NADPH + H+ + 3''-Deamino-3''-oxonicotianamine
